Complex: NR1H3-PPARD complex
Species: Homo sapiens
Database: CORUM
Description: LXRs are nuclear receptors that regulate the metabolisms of several important lipids, including cholesterol and bile acids. PPARdelta may work as a wide-spread regulator in fat burning and is probably be used as a potential target in the treatment of obesity and related disorders.
Synonyms: LXRalpha-NR1C2 complex
Functions: regulation of DNA-templated transcription; response to progesterone; cellular response to hormone stimulus
Cell line: in vitro
Purification: surface plasmon resonance
Reference: PMID 15722453

Subunits (2):
- NR1H3 (nuclear receptor subfamily 1 group H member 3): Oxysterols receptor LXR-alpha
- PPARD (peroxisome proliferator activated receptor delta): Peroxisome proliferator-activated receptor delta
